MC4R (Homo sapiens): relations recorded in Comparative Toxicogenomics Database

MC4R is affected by 17beta-estradiol [PMID 31614463]; 1H-indole; 2-palmitoylglycerol [PMID 37199045]; 4,4'-sulfonyldiphenol [PMID 31601247]; Delta(9)-tetrahydrocannabinol [PMID 29691375]; afamelanotide [PMID 17713970]; benzo[a]pyrene [PMID 22316170, 27901495, 32234424]; bisphenol A [PMID 31601247]; fulvestrant [PMID 31601247]; lead(0) [PMID 28903495]; naphthalene; triclosan [PMID 30510588]; vorinostat [PMID 27188386].